Pathway: molybdopterin biosynthesis
Organism: Escherichia coli O6:K15:H31 (strain 536 / UPEC)

Class: Cofactor biosynthesis

Member: Cyclic pyranopterin monophosphate synthase, gene moaC (ECP_0797), UniProt Q0TJR5, EC 4.6.1.17
  (8S)-3',8-cyclo-7,8-dihydroguanosine 5'-triphosphate = cyclic pyranopterin phosphate + diphosphate [RHEA:49580]
  Evidence for the pathway: by sequence model
